ALDH1A1 (Homo sapiens): relations recorded in Comparative Toxicogenomics Database
Pathway Commons computed the links between genes from records about chemicals. Many just mean that two genes share a chemical or a treatment in the cited papers.

ALDH1A1 catalyses a step that follows the step catalysed by ADH1B [PMID 9982, 224930, 270680, 427099, 1755855, 1985938 and 19 more]; ADH1C [PMID 9982, 224930, 270680, 427099, 1755855, 1889753 and 30 more]; ADH4 [PMID 9982, 224930, 270680, 427099, 1755855, 1889753 and 30 more]; ALDH2 [PMID 10940605, 10998257, 18940187, 23220590]; CGA [PMID 10998257, 18940187, 22285649, 23220590]; CYP2E1 [PMID 10620320, 10998257, 12616643, 17084996, 17084997, 18845238 and 2 more].
ALDH1A1 catalyses a step that precedes the step catalysed by CYP1A1 [PMID 10874126, 27793605]; CYP26A1 [PMID 12091498, 17460545, 25492813, 27793605]; CYP2C8 [PMID 10874126, 27793605]; CYP2C9 [PMID 10874126, 27793605]; CYP3A4 [PMID 10874126, 27793605].
ALDH1A1 changes the state of AKR1C3 [PMID 27793605, 32588086]; ALB [PMID 16569428, 16608438, 17184834, 17217919, 27793605]; AMBP [PMID 16461020, 27793605]; ANGPT2 [PMID 17170094, 27793605]; APOA2 [PMID 8668150, 27793605]; APOD [PMID 27793605, 28182653]; APP [PMID 17199430, 19476501, 27793605]; AREG [PMID 17763283, 27793605]; ATG12 [PMID 27793605, 28978663]; ATG5 [PMID 27793605, 28978663]; BAX [PMID 16242776, 27793605]; BID [PMID 18098270, 27793605]; BTG2 [PMID 16782888, 27793605]; CAMK2G [PMID 17431504, 27793605]; CASP3 [PMID 15703382, 16135400, 16242776, 16291826, 16568081, 16826196 and 8 more]; CASP7 [PMID 16166294, 27793605]; CASP8 [PMID 16135400, 16242776, 18098270, 27793605]; CASP9 [PMID 16166294, 16826196, 17387344, 17701358, 27793605]; CCNA2 [PMID 12012012, 27793605]; CCNE1 [PMID 16765349, 16766008, 27793605]; CCNH [PMID 16935935, 27793605]; CD1D [PMID 17392484, 27793605]; CDK2 [PMID 12012012, 16765349, 16766008, 27793605]; CEBPA [PMID 16226872, 16325577, 16608438, 27793605]; CEBPB [PMID 16352814, 17656649, 19690170, 27793605].
ALDH1A1 changes the state of CEBPE [PMID 17431504, 27793605]; CRABP2 [PMID 7704533, 8493914, 11909957, 15866176, 15958702, 16919229 and 6 more]; CREBBP [PMID 16417649, 16757381, 17307735, 27793605]; CRIPTO [PMID 16954206, 27793605]; CRIPTO3 [PMID 16954206, 27793605]; CXCL12 [PMID 17656649, 27793605]; CXCL16 [PMID 16142401, 27793605]; CXCL8 [PMID 17235257, 17763283, 27793605]; CYP26A1 [PMID 21906690, 27793605]; CYP26B1 [PMID 21906690, 27793605]; CYP26C1 [PMID 21906690, 27793605]; CYP7A1 [PMID 27793605, 30709899]; DAXX [PMID 19690170, 27793605]; DFFA [PMID 17701358, 17960384, 27793605]; DPYSL2 [PMID 17229153, 27793605]; DRD2 [PMID 26655721, 27793605]; FOLR2 [PMID 16740727, 27793605]; FOS [PMID 27793605, 30709899]; GDNF [PMID 16849523, 27793605]; H3-4 [PMID 15959780, 27793605]; H4C1 [PMID 17079450, 27793605]; H4C11 [PMID 17079450, 27793605]; H4C12 [PMID 17079450, 27793605]; H4C13 [PMID 17079450, 27793605]; H4C14 [PMID 17079450, 27793605].
ALDH1A1 changes the state of H4C15 [PMID 17079450, 27793605]; H4C16 [PMID 17079450, 27793605]; H4C2 [PMID 17079450, 27793605]; H4C3 [PMID 17079450, 27793605]; H4C4 [PMID 17079450, 27793605]; H4C5 [PMID 17079450, 27793605]; H4C6 [PMID 17079450, 27793605]; H4C8 [PMID 17079450, 27793605]; H4C9 [PMID 17079450, 27793605]; HAS2 [PMID 17307735, 27793605]; HGF [PMID 11223164, 17170094, 27793605]; HNF4A [PMID 27793605, 30709899]; IFNG [PMID 11970994, 16872382, 27793605]; IGF2 [PMID 16680587, 27793605]; IGF2R [PMID 16680587, 27793605]; IL10 [PMID 16872382, 17209053, 27793605]; IL12A [PMID 17118196, 27793605]; IL12B [PMID 17118196, 27793605]; IL1B [PMID 26892147, 27793605]; IL2 [PMID 12421932, 27793605]; IL4 [PMID 16872382, 27793605]; IL6 [PMID 17763283, 27793605]; INS [PMID 16473924, 27793605]; IRF1 [PMID 16530516, 27793605]; ITGAV [PMID 11369141, 11718225, 27793605].
ALDH1A1 changes the state of ITGB1 [PMID 11369141, 11718225, 27793605]; JUN [PMID 27793605, 30709899]; LCN1 [PMID 16461020, 27793605]; LCN2 [PMID 16671099, 27793605]; MAP1LC3B [PMID 28722353]; MAPT [PMID 16417947, 26655721, 27793605]; MED1 [PMID 17307735, 27793605]; MIR223 [PMID 16325577, 27793605]; MMP2 [PMID 21274875, 24374174, 27793605]; NCOA1 [PMID 15578590, 27793605]; NCOA2 [PMID 15578590, 27793605]; NCOA3 [PMID 15578590, 16456540, 17307735, 27793605]; NFIA [PMID 16325577, 27793605]; NOS2 [PMID 17306764, 27793605]; NPHS1 [PMID 12660332, 27793605]; NPM1 [PMID 17318229, 27793605]; NR1I3 [PMID 27793605, 31312845]; NR4A1 [PMID 14592536, 27793605]; NR6A1 [PMID 16954206, 27793605]; OBP2A [PMID 16461020, 27793605]; PARP1 [PMID 14519626, 16168621, 16826196, 17387344, 21626648, 27793605 and 1 more]; PAX3 [PMID 17229153, 27793605]; PCNA [PMID 16055921, 27793605]; PDK4 [PMID 16757381, 27793605]; PML [PMID 12130515, 16935935, 27793605, 28130038].
ALDH1A1 changes the state of POU2F1 [PMID 16352814, 27793605]; PPARG [PMID 14506281, 27793605]; PPP2CA [PMID 16206244, 27793605]; PRAME [PMID 16179254, 27793605]; PRMT1 [PMID 16782888, 27793605]; PTGDS [PMID 16461020, 22043816, 27793605]; PTK2 [PMID 11369141, 12431242, 14519626, 15688020, 16168621, 16196285 and 20 more]; RARA [PMID 1318502, 12130515, 14592536, 15171703, 15578590, 16055921 and 14 more]; RARB [PMID 15958702, 15959780, 16740727, 17079450, 17387344, 27793605 and 1 more]; RARG [PMID 1318502, 9144408, 12504905, 15615532, 16417947, 16740727 and 8 more]; RB1 [PMID 16226872, 27793605]; RBL2 [PMID 16206244, 27793605]; RBP1 [PMID 10559215, 17079450, 27793605]; RBP4 [PMID 16461020, 27793605]; RORB [PMID 27793605, 31195007]; RXRA [PMID 14592536, 15171703, 16757381, 16946489, 17306764, 17392484 and 6 more]; RXRB [PMID 15958702, 23843199, 27793605]; RXRG [PMID 23843199, 27793605]; SAT1 [PMID 14506281, 27793605]; SCN2A [PMID 26655721, 27793605]; SIN3A [PMID 16782888, 27793605]; SLCO1A2 [PMID 22474172, 27793605]; SNAP25 [PMID 26655721, 27793605]; SP1 [PMID 16740727, 16757381, 17307735, 27793605]; SPI1 [PMID 16352814, 27793605].
ALDH1A1 changes the state of SPTAN1 [PMID 16826196, 27793605]; TFAP2A [PMID 17229153, 17318229, 27793605]; TGFA [PMID 16473924, 27793605]; TGFB1 [PMID 17098229, 27793605]; TGFB2 [PMID 15970678, 16473924, 27793605]; THRB [PMID 27793605, 31566444]; TP53 [PMID 15674351, 27793605]; TUBB3 [PMID 26655721, 27793605]; VDR [PMID 22474172, 27793605]; VEGFA [PMID 16096774, 16116481, 17170094, 19910455, 27793605]; XAF1 [PMID 16530516, 27793605]; ZMYND8 [PMID 26655721, 27793605].
ALDH1A1 controls consumption of 4-(diethylamino)benzaldehyde [PMID 25512087]; 4-hydroxynon-2-enal [PMID 22339434]; 4-nitrophenyl acetate [PMID 25450233]; Aldophosphamide [PMID 8662658, 10856427]; acetaldehyde [PMID 224930, 10631996, 10998257, 12616643, 18940187, 23220590]; acrolein [PMID 22339434]; all-trans-retinal [PMID 8493914, 10559215, 18805086, 23220587]; hexanal [PMID 23220587]; malonaldehyde [PMID 22339434]; propanal [PMID 10559215, 10856427, 10998257, 21349255, 25450233].
ALDH1A1 controls expression of MITF [PMID 23489423]; TYR [PMID 23489423].
ALDH1A1 controls production of all-trans-retinoic acid [PMID 8493914, 18805086, 23220587, 27793605].
ALDH1A1 has its expression controlled by CA9 [PMID 26305601]; CTNNB1; FTL [PMID 33969609].
ALDH1A1 has its state changed by ABCC1 [PMID 12018890, 23052202, 26598702]; AQP9 [PMID 15336539, 16968895, 19100828, 23563754, 25953102, 26598702]; ATOX1 [PMID 15359738, 32278528]; ATP7A [PMID 11350187, 14985339, 15359738, 15467011, 15923132, 21336677 and 5 more]; ATP7B [PMID 15359738, 16549536, 24368744, 24522273, 32278528]; CLDN3 [PMID 15359738, 23053666]; CLDN4 [PMID 15359738, 23053666]; CSF3 [PMID 22940758, 26598702]; CYP2C19 [PMID 20443640, 22339434, 24350712, 27464947, 30500380]; CYP3A4 [PMID 20443640, 22339434, 27464947, 30500380]; CYP3A5 [PMID 20443640, 27464947]; CYP3A7 [PMID 20443640, 27464947]; FLOT1 [PMID 22669515, 25895662]; FLOT2 [PMID 22669515, 25895662]; MPO [PMID 22339434, 26262998]; MTHFR [PMID 15359738, 24583748]; NUDT10 [PMID 10609638, 12121577]; NUDT11 [PMID 10609638, 12121577]; RPE65 [PMID 16026160, 16828753, 17868371, 23220587]; SCO1 [PMID 15359738, 21563821]; SCO2 [PMID 15359738, 21563821, 23345593]; SDR16C5 [PMID 23220587, 27793605]; SELENBP1 [PMID 15359738, 23720494]; SLC2A1 [PMID 17064664, 26598702]; SLC31A1 [PMID 15359738, 25594011, 32278528].
ALDH1A1 has its state changed by SLC31A2 [PMID 15359738, 24522273]; SMIM1 [PMID 15359738, 23720494]; SMOX [PMID 22339434, 23707493].
ALDH1A1 is affected by 1-naphthyl isothiocyanate [PMID 27344345]; 17alpha-ethynylestradiol [PMID 12655037, 15834898, 17555576, 17557909, 18936297, 20170705 and 2 more]; 2,2',4,4'-Tetrabromodiphenyl ether [PMID 31675489]; 2,3,7,8-tetrachlorodibenzodioxine [PMID 14729976, 20106945, 21632981, 32109520]; 4-(diethylamino)benzaldehyde [PMID 8662658, 16316642]; 4-dimethylaminocinnamaldehyde; 5-Hydroxythalidomide; 5-aza-2'-deoxycytidine [PMID 25922126]; 6-bromoindirubin-3'-oxime [PMID 37116855]; 8-Br-cAMP [PMID 22079614]; Aroclor 1254 [PMID 17851650]; Arsenic [PMID 25922126]; Arsenic Trioxide [PMID 24061648, 26598702, 29633893]; CGP 52608 [PMID 28238834]; Copper; Dasatinib [PMID 20579391]; Licochalcone B [PMID 33647349]; N(alpha)-methyl-L-tryptophan [PMID 31054353]; N-methyl-N-nitrosourea [PMID 25922126]; N-nitrosodiethylamine [PMID 21527772, 30102407]; NAD [PMID 22339434]; Nicotine [PMID 23219715]; Resveratrol [PMID 22692956]; Salinomycin [PMID 25499043, 30273566]; Silver [PMID 26014281, 27131904].
ALDH1A1 is affected by Tungsten carbide [PMID 20105288]; XAV939 [PMID 37116855]; Xanthine [PMID 25450233]; acrolein; adenosine 5'-monophosphate; aflatoxin B1 [PMID 27153756]; all-trans-retinal; all-trans-retinoic acid [PMID 15470086, 16614850]; auramine O [PMID 28722353]; benzo[a]pyrene [PMID 27901495, 30439556, 32234424, 35870112]; bis(2-ethylhexyl) phthalate [PMID 31163220]; bisphenol A [PMID 20170705, 28273538, 30903817, 31129395, 31675489, 32145629 and 1 more]; butyric acid [PMID 30439556]; cadmium atom [PMID 25922126]; cadmium dichloride [PMID 27224422]; caffeine [PMID 35688186]; calcitriol [PMID 31628941]; casticin [PMID 27862857]; chlorpromazine [PMID 27344345]; cimetidine [PMID 23220590]; ciprofloxacin [PMID 26947806]; cisplatin [PMID 11099651, 18289764, 21151649, 22023808, 30871063, 33969609]; cobalt atom [PMID 20105288]; cobalt dichloride [PMID 14729976, 17553155, 19320972, 20105288]; copper(II) oxide [PMID 32285662].
ALDH1A1 is affected by curcumin [PMID 31628941]; cyclophosphamide [PMID 17403535]; cyclosporin A [PMID 19770486, 20106945, 23830897, 25562108, 27344345, 27989131]; cyproconazole [PMID 29995386]; decabromodiphenyl ether [PMID 31675489]; diallyl trisulfide [PMID 29626521]; dicrotophos [PMID 28302478]; disulfiram [PMID 8562935, 10998257, 21035945, 34242567]; enilconazole [PMID 32201337]; ethyl methanesulfonate [PMID 23649840]; etoposide [PMID 33969609]; folic acid [PMID 17868486]; gadodiamide [PMID 20959327]; gemcitabine [PMID 20940707]; genistein [PMID 26865667, 32186404]; hydrogen peroxide [PMID 20044591, 23410634]; irinotecan [PMID 15956246]; lapatinib [PMID 26643609]; lead diacetate [PMID 22839698]; limonin [PMID 30738134]; menadione [PMID 23410634]; methotrexate [PMID 24657277]; methyl methanesulfonate [PMID 23649840]; methylmercury chloride [PMID 34089799]; methylparaben [PMID 27581495].
ALDH1A1 is affected by nickel atom [PMID 24768652, 25583101]; nickel dichloride [PMID 26962057]; niclosamide [PMID 24736023]; octadecanoic acid [PMID 26739624]; oleic acid [PMID 26739624]; ozone [PMID 35430440]; paclitaxel [PMID 31628941]; paracetamol [PMID 21420995, 29067470]; perfluorooctane-1-sulfonic acid [PMID 16221955, 18692542, 19162173, 19429403, 20936131, 21723365]; phenobarbital [PMID 28541575, 35881160]; propanal [PMID 22339434]; quartz [PMID 27917503]; quercetin [PMID 21632981]; silicon dioxide [PMID 25895662]; sodium arsenite [PMID 27224422, 34032870]; sulforaphane [PMID 20940707]; tanespimycin [PMID 31370342]; tert-butyl hydroperoxide [PMID 15336504, 23410634]; thiacloprid [PMID 32201337, 33426623]; titanium dioxide [PMID 21439344, 23825117]; trametinib [PMID 37116855]; transplatin [PMID 11099651]; triclosan [PMID 30510588]; ubiquinone-0 [PMID 36847822]; urethane [PMID 28818685].
ALDH1A1 is affected by valproic acid [PMID 17381134, 23179753, 28001369, 28138970, 29501571, 31445079].
ALDH1A1 is in a complex with RORA.